Phosphatidylglycerol biosynthesis in Blochmanniella pennsylvanica (strain BPEN)

Class: Phospholipid metabolism

Sub-pathway: phosphatidylglycerol from CDP-diacylglycerol
Step 1 of 2: CDP-diacylglycerol--glycerol-3-phosphate 3-phosphatidyltransferase, gene pgsA (BPEN_427), UniProt Q492P7, EC 2.7.8.5
  a CDP-1,2-diacyl-sn-glycerol + sn-glycerol 3-phosphate = a 1,2-diacyl-sn-glycero-3-phospho-(1'-sn-glycero-3'-phosphate) + CMP + H(+) [RHEA:12593]
  Location: Cell inner membrane; Multi-pass membrane protein
  Evidence for the pathway: by sequence model
